Phenol
Labeo rohita, Comparative Toxicogenomics Database, MeSH D019800

Phenol results in increased expression of protein:
- CRP (PMID 11747291)
